NRF2 Signaling Negatively Regulates Phorbol-12-Myristate-13-Acetate (PMA)-Induced Differentiation of Human Monocytic U937 Cells into Pro-Inflammatory Macrophages
NRF2 Signaling Negatively Regulates Phorbol-12-Myristate-13-Acetate (PMA)-Induced Differentiation of Human Monocytic U937 Cells into Pro-Inflammatory Macrophages. Min-gu Song, et al. PLoS One. 2015;10(7):e0134235. PMC4519053, Fig 7

Low level of NRF2 facilitates U937 differentiation into pro-inflammatory macrophages. The NRF2-silenced U937 cells retain increased ROS and ER homeostatic disturbance, which are presumably resulting in elevated cellular Ca2+ and PKCα levels. Hence the PMA-stimulated PKCα activation is amplified in these knockdown cells, leading to accelerated macrophage differentiation via ERK1/2-NFκB signaling pathway.

Text mining of the figure suggests these Homo sapiens genes: MAPK3, RELB, CXCL14, PPBP, PRKCA, CXCL13, RELA, CXCL12, CXCL3, REL, PF4, CXCL2, CXCL5, CXCL9, CXCL1, CXCL10, NFKB1, CXCL8, CXCL6, CXCL11, NFKB2, MAPK1
